ZNF687 (zinc finger protein 687)
Homo sapiens, CollecTRI2

Regulator class: DNA-binding transcription factor
Content: signed links from curated resources and from text mining of abstracts (ExTRI2); counts in brackets are statements of an increase or a decrease

Activated targets (3):
- BMI1 (BMI1 proto-oncogene, polycomb ring finger): ExTRI2; PMID 28737756
- NANOG (Nanog homeobox): ExTRI2; PMID 28737756
- POU5F1 (POU class 5 homeobox 1): ExTRI2; PMID 28737756

Targets with no sign in the literature, given a positive sign by the database's default rules (4):
- VEGFC (vascular endothelial growth factor C): ExTRI2; PMID 36918542
- TSPAN7 (tetraspanin 7): ExTRI2; PMID 36918542
- GGT1 (gamma-glutamyltransferase 1): ExTRI2; PMID 36918542
- CPE (carboxypeptidase E): ExTRI2; PMID 36918542
